Reaction: 2-phospho-4-(cytidine 5'-diphospho)-2-C-methyl-D-erythritol CMP-lyase (cyclizing)
KEGG reaction R05637

Equation:
2-Phospho-4-(cytidine 5'-diphospho)-2-C-methyl-D-erythritol <=> 2-C-Methyl-D-erythritol 2,4-cyclodiphosphate + CMP

Compounds:
CMP (C00055, C9H14N3O8P)
2-Phospho-4-(cytidine 5'-diphospho)-2-C-methyl-D-erythritol (C11436, C14H26N3O17P3)
2-C-Methyl-D-erythritol 2,4-cyclodiphosphate (C11453, C5H12O9P2)

Substrate-product pairs:
CMP / 2-Phospho-4-(cytidine 5'-diphospho)-2-C-methyl-D-erythritol (RC00002)
2-Phospho-4-(cytidine 5'-diphospho)-2-C-methyl-D-erythritol / 2-C-Methyl-D-erythritol 2,4-cyclodiphosphate (RC01440)

Pathways:
Terpenoid backbone biosynthesis (map00900)
Metabolic pathways (map01100)
Biosynthesis of secondary metabolites (map01110)

Modules:
C5 isoprenoid biosynthesis, non-mevalonate pathway (M00096)

Enzymes:
2-C-methyl-D-erythritol 2,4-cyclodiphosphate synthase (EC 4.6.1.12)

Orthologs:
2-C-methyl-D-erythritol 2,4-cyclodiphosphate synthase (ispF, K01770): Arabidopsis ISPF; E. coli ispF
2-C-methyl-D-erythritol 4-phosphate cytidylyltransferase / 2-C-methyl-D-erythritol 2,4-cyclodiphosphate synthase (ispDF, K12506)

Cross-references:
RHEA: 23867
